MNXR180666: Desmosterol desaturase

Reaction: FADH2 + 2 H(+) + 7-dehydrodesmosterol = FAD + desmosterol
Mass and charge balanced.
Compounds:
- FADH2 (MNXM1105762; chebi:58307), C27H33N9O15P2, charge -2, SMILES CC1=CC2=C(C=C1C)N(C[C@H](O)[C@H](O)[C@H](O)COP(=O)([O-])OP(=O)([O-])OC[C@H]1O[C@@H](N3C=NC4=C3N=CN=C4N)[C@H](O)[C@@H]1O)C1=C(N2)C(=O)NC(=O)N1
- H(+) (MNXM1; mnx:PROTON), H, charge 1, SMILES [H+]
- 7-dehydrodesmosterol (MNXM941; chebi:27910), C27H42O, charge 0, SMILES CC(C)=CCC[C@@H](C)[C@H]1CC[C@H]2C3=CC=C4C[C@@H](O)CC[C@]4(C)[C@H]3CC[C@]12C
- FAD (MNXM1364149; chebi:57692), C27H33N9O15P2, charge 0, SMILES CC1=CC2=C(C=C1C)N(C[C@H](O)[C@H](O)[C@H](O)COP(=O)(O)OP(=O)(O)OC[C@H]1O[C@@H](N3C=NC4=C3N=CN=C4N)[C@H](O)[C@@H]1O)C1=NC(=O)NC(=O)C1=N2
- desmosterol (MNXM730572; chebi:17737), C27H44O, charge 0, SMILES CC(C)=CCC[C@@H](C)[C@H]1CC[C@H]2[C@@H]3CC=C4C[C@@H](O)CC[C@]4(C)[C@H]3CC[C@]12C

The same reaction in each source database:
- BiGG DSMSTOLD (Desmosterol desaturase): Flavin adenine dinucleotide oxidized + Desmosterol; 3beta-cholesta-5,24-dien-3-ol = Flavin adenine dinucleotide reduced + 7-Dehydrodesmosterol
- ModelSEED rxn34599 (desmosterol desaturase; R_DSMSTOLD): FADH2 + 7-Dehydrodesmosterol = FAD + Desmosterol
